terephthalic acid
Homo sapiens, Comparative Toxicogenomics Database, MeSH C011363

Terephthalic acid results in increased expression of mRNA:
- IL33, IL6 (PMID 39656800)

Interactions in context:
- NFE2L2 protein affects the susceptibility to terephthalic acid (PMID 32023790)

Effects on cell and tissue processes:
- terephthalic acid results in increased negative regulation of cell population proliferation, in Precursor Cells, B-Lymphoid, Cell Line, Tumor (PMID 32023790)
- terephthalic acid results in increased positive regulation of cell death, in Precursor Cells, B-Lymphoid, Cell Line, Tumor (PMID 32023790)
- [NFE2L2 protein affects the susceptibility to terephthalic acid] which results in increased positive regulation of cell population proliferation, in Precursor Cells, B-Lymphoid, Cell Line, Tumor (PMID 32023790)
- terephthalic acid results in increased positive regulation of reactive oxygen species biosynthetic process, in Precursor Cells, B-Lymphoid, Cell Line, Tumor (PMID 32023790)
- [terephthalic acid results in increased positive regulation of reactive oxygen species biosynthetic process] which results in increased abundance of Reactive Oxygen Species, in Precursor Cells, B-Lymphoid, Cell Line, Tumor (PMID 32023790)
- [Acetylcysteine results in increased reactive oxygen species metabolic process] inhibits the reaction [terephthalic acid results in increased abundance of Reactive Oxygen Species], in Precursor Cells, B-Lymphoid, Cell Line, Tumor (PMID 32023790)
